L-lysine biosynthesis via DAP pathway in Bordetella pertussis (strain Tohama I / ATCC BAA-589 / NCTC 13251)

Class: Amino-acid biosynthesis

Sub-pathway: (S)-tetrahydrodipicolinate from L-aspartate
Step 2 of 4: Aspartate-semialdehyde dehydrogenase, gene asd (BP1484), UniProt P41399, EC 1.2.1.11
  L-aspartate 4-semialdehyde + phosphate + NADP(+) = 4-phospho-L-aspartate + NADPH + H(+) [RHEA:24284]
  Function: Catalyzes the NADPH-dependent formation of L-aspartate-semialdehyde (L-ASA) by the reductive dephosphorylation of L-aspartyl-4-phosphate.
  Evidence for the pathway: by sequence model
Step 3 of 4: 4-hydroxy-tetrahydrodipicolinate synthase, gene dapA (BP1570), UniProt Q7VXZ8, EC 4.3.3.7
  L-aspartate 4-semialdehyde + pyruvate = (2S,4S)-4-hydroxy-2,3,4,5-tetrahydrodipicolinate + H2O + H(+) [RHEA:34171]
  Location: Cytoplasm
  Evidence for the pathway: by sequence model
Step 4 of 4: 4-hydroxy-tetrahydrodipicolinate reductase, gene dapB (BP2509), UniProt Q9X6Y9, EC 1.17.1.8
  (S)-2,3,4,5-tetrahydrodipicolinate + NAD(+) + H2O = (2S,4S)-4-hydroxy-2,3,4,5-tetrahydrodipicolinate + NADH + H(+) [RHEA:35323]
  (S)-2,3,4,5-tetrahydrodipicolinate + NADP(+) + H2O = (2S,4S)-4-hydroxy-2,3,4,5-tetrahydrodipicolinate + NADPH + H(+) [RHEA:35331]
  Location: Cytoplasm
  Evidence for the pathway: by sequence model

Sub-pathway: LL-2,6-diaminopimelate from (S)-tetrahydrodipicolinate (succinylase route)
Step 1 of 3: 2,3,4,5-tetrahydropyridine-2,6-dicarboxylate N-succinyltransferase, gene dapD (BP1764), UniProt P0A4U8, EC 2.3.1.117
  (S)-2,3,4,5-tetrahydrodipicolinate + succinyl-CoA + H2O = (S)-2-succinylamino-6-oxoheptanedioate + CoA [RHEA:17325]
  Location: Cytoplasm
  Evidence for the pathway: by sequence model
Step 3 of 3: Succinyl-diaminopimelate desuccinylase, gene dapE (BP1763), UniProt Q7VXJ5, EC 3.5.1.18
  N-succinyl-(2S,6S)-2,6-diaminopimelate + H2O = (2S,6S)-2,6-diaminopimelate + succinate [RHEA:22608]
  Cofactors: Zn(2+), Co(2+)
  Evidence for the pathway: by sequence model
